C1y-C2y:*-*:C1b+C1y+C1z-C1b+C2y+C1z; C1y-C2y:*-*:C1y+C1z+N2x-C2y+C1z+N2x
KEGG reaction class RC01280 (atom-type changes at the reaction centre, the different atoms and the matched atoms)

[Substrate-product pairs]
  Precorrin 6Y / Precorrin 6X
  Cobalt-precorrin 6 / Cobalt-dihydro-precorrin 6

[Reactions]
  Precorrin 6Y + NADP+ <=> Precorrin 6X + NADPH + H+ (R05150)
  Cobalt-precorrin 6 + NADH + H+ <=> Cobalt-dihydro-precorrin 6 + NAD+ (R05812)

[Pathways]
  Porphyrin metabolism (rn00860)
  Metabolic pathways (rn01100)
  Biosynthesis of cofactors (rn01240)

[Orthologs]
  precorrin-6A/cobalt-precorrin-6A reductase [EC:1.3.1.54 1.3.1.106] (K05895)
